Equation: 4-chlorobenzoyl-CoA + chloride + NADP(+) = 2,4-dichlorobenzoyl-CoA + NADPH
Left side:
- 4-chlorobenzoyl-CoA [4-chlorobenzoyl-CoA(4−)]: CHEBI:57354; formula C28H35ClN7O17P3S, charge -4; SMILES CC(C)(COP(=O)([O-])OP(=O)([O-])OC[C@H]1O[C@@H](n2cnc3c(N)ncnc32)[C@H](O)[C@@H]1OP(=O)([O-])[O-])[C@@H](O)C(=O)NCCC(=O)NCCSC(=O)c1ccc(Cl)cc1
- chloride: CHEBI:17996; formula Cl, charge -1; SMILES [Cl-]
- NADP(+) [NADP(3−)]: CHEBI:58349; formula C21H25N7O17P3, charge -3; SMILES NC(=O)c1ccc[n+]([C@@H]2O[C@H](COP(=O)([O-])OP(=O)([O-])OC[C@H]3O[C@@H](n4cnc5c(N)ncnc54)[C@H](OP(=O)([O-])[O-])[C@@H]3O)[C@@H](O)[C@H]2O)c1
Right side:
- 2,4-dichlorobenzoyl-CoA [2,4-dichlorobenzoyl-CoA(4−)]: CHEBI:57329; formula C28H34Cl2N7O17P3S, charge -4; SMILES CC(C)(COP(=O)([O-])OP(=O)([O-])OC[C@H]1O[C@@H](n2cnc3c(N)ncnc32)[C@H](O)[C@@H]1OP(=O)([O-])[O-])[C@@H](O)C(=O)NCCC(=O)NCCSC(=O)c1ccc(Cl)cc1Cl
- NADPH [NADPH(4−)]: CHEBI:57783; formula C21H26N7O17P3, charge -4; SMILES NC(=O)C1=CN([C@@H]2O[C@H](COP(=O)([O-])OP(=O)([O-])OC[C@H]3O[C@@H](n4cnc5c(N)ncnc54)[C@H](OP(=O)([O-])[O-])[C@@H]3O)[C@@H](O)[C@H]2O)C=CC1
Reaction SMILES (left to right): CC(C)(COP(=O)([O-])OP(=O)([O-])OC[C@H]1O[C@@H](N2C=NC3=C2N=CN=C3N)[C@H](O)[C@@H]1OP(=O)([O-])[O-])[C@@H](O)C(=O)NCCC(=O)NCCSC(=O)C1=CC=C(Cl)C=C1.[Cl-].NC(=O)C1=CC=C[N+]([C@@H]2O[C@H](COP(=O)([O-])OP(=O)([O-])OC[C@H]3O[C@@H](N4C=NC5=C4N=CN=C5N)[C@H](OP(=O)([O-])[O-])[C@@H]3O)[C@@H](O)[C@H]2O)=C1>>CC(C)(COP(=O)([O-])OP(=O)([O-])OC[C@H]1O[C@@H](N2C=NC3=C2N=CN=C3N)[C@H](O)[C@@H]1OP(=O)([O-])[O-])[C@@H](O)C(=O)NCCC(=O)NCCSC(=O)C1=C(Cl)C=C(Cl)C=C1.NC(=O)C1=CN([C@@H]2O[C@H](COP(=O)([O-])OP(=O)([O-])OC[C@H]3O[C@@H](N4C=NC5=C4N=CN=C5N)[C@H](OP(=O)([O-])[O-])[C@@H]3O)[C@@H](O)[C@H]2O)C=CC1
Status: approved, chemically balanced.

Literature: PMID:8626335

Enzyme classification: EC 1.21.1.2, 2,4-dichlorobenzoyl-CoA reductase
Gene Ontology function: GO:0018516 2,4-dichlorobenzoyl-CoA reductase activity
Cross-references: MetaCyc 1.3.1.63-RXN; KEGG R05276
Rhea entry RHEA:23076.
